Indolizine-Based Scaffolds as Efficient and Versatile Tools: Application to the Synthesis of Biotin-Tagged Antiangiogenic Drugs
PMC6044919
